Caption: Hypothesized metabolic model of stellate cell function in Aedes Malpighian tubules. The illustration shows a stellate cell intercalated between 2 principal cells. As emphasized by the red arrows, we propose that AeAE contributes primarily to the handling of intracellular HCO3− that is generated by the mitochondrial metabolism of principal cells during diuretic conditions. AeAE also may contribute to a transcellular pathway for Cl− secretion, but this is considered a minor role (see text for details). A recycling mechanism for Cl− across the basal membrane of stellate cells cannot be ruled out. Principal and stellate cells are shown to be connected via 1) paracellular septate junctions (sj), which provide the primary pathway for transepithelial Cl− secretion (), and 2) intercellular gap junctions (gj), which provide a putative pathway for the transport of HCO3− to stellate cells. Previous studies in mosquito Malpighian tubules have shown evidence of an apical V-type H+-ATPase in the brush border of principal cells (, ), a carbonic anhydrase in principal cells (), gap junctions in principal cells (), basal K+ channels in principal cells (), a basal Na/H exchanger (NHE) in principal cells (, ), and apical Cl− channels in stellate cells (). The molecular identity of the apical cation/H+ antiporter (CPA) has yet to be identified (). See Ref. for a detailed review of the transepithelial transport mechanisms in mosquito Malpighian tubules.
Paper: A SLC4-like anion exchanger from renal tubules of the mosquito (Aedes aegypti): evidence for a novel role of stellate cells in diuretic fluid secretion. Peter M. Piermarini, et al. Am J Physiol Regul Integr Comp Physiol. 2010 Mar;298(3):R642-R660. PMC2838654, F14
Pathway figure: Hypothesized metabolic model of stellate cell function in Aedes Malpighian tubules
